LOC646616/miR-637/WNT3 ceRNA network in EH
Identification of candidate lncRNAs and circRNAs regulating WNT3/β-catenin signaling in essential hypertension. Liang Yin, et al. Aging (Albany NY). 2020 May 15;12(9):8261-8288. PMC7244030, F8

Schematic representation of the LOC646616/miR-637/WNT3 ceRNA network in EH. LOC646616 indirectly promotes WNT3 mRNA translation by sponging miR-637, leading to WNT3/β-catenin pathway activation.

Automatic matches of the figure's words to Homo sapiens gene names (unchecked): CAMK2N2, MIR637, WNT3, CTNNB1
